microRNA: hsa-miR-4508
Species: Homo sapiens
Database: DIANA-TarBase

Experimentally supported targets (4):
- FKBP8 (FKBP prolyl isomerase 8)
- HIC1 (HIC ZBTB transcriptional repressor 1)
- KIF18B (kinesin family member 18B)
- RPS27L (ribosomal protein S27 like)
